Pathway: CTP biosynthesis via de novo pathway
Organism: Nautilia profundicola (strain ATCC BAA-1463 / DSM 18972 / AmH)

Class: Pyrimidine metabolism

Sub-pathway: CTP from UDP
Step 2 of 2: CTP synthase, gene pyrG (NAMH_0253), UniProt B9L7R9, EC 6.3.4.2
  UTP + L-glutamine + ATP + H2O = CTP + L-glutamate + ADP + phosphate + 2 H(+) [RHEA:26426]
  L-glutamine + H2O = L-glutamate + NH4(+) [RHEA:15889]
  UTP + NH4(+) + ATP = CTP + ADP + phosphate + 2 H(+) [RHEA:16597]
  Regulation: Allosterically activated by GTP, when glutamine is the substrate; GTP has no effect on the reaction when ammonia is the substrate. The allosteric effector GTP functions by stabilizing the protein conformation that binds the tetrahedral intermediate(s) formed during glutamine hydrolysis. Inhibited by the product CTP, via allosteric rather than competitive inhibition.
  Function: Catalyzes the ATP-dependent amination of UTP to CTP with either L-glutamine or ammonia as the source of nitrogen. Regulates intracellular CTP levels through interactions with the four ribonucleotide triphosphates.
  Evidence for the pathway: by sequence model
